CFP (Homo sapiens): relations recorded in Comparative Toxicogenomics Database
Gene-to-gene relations here were derived automatically, often by joining two papers through a shared chemical. They need not mean that one gene acts on the other.

CFP has its state changed by CXCL8 [PMID 25435355, 28238931]; HSPA1A [PMID 25435355, 31730894].
CFP is affected by Licochalcone B [PMID 33647349]; N,N,N',N'-tetrakis(2-pyridylmethyl)ethylenediamine [PMID 19013360]; acrylamide [PMID 32763439]; aflatoxin B1 [PMID 27153756]; all-trans-retinoic acid [PMID 33167477]; aristolochic acid A [PMID 33212167]; benzo[a]pyrene [PMID 20064835, 25435355, 27901495]; bisphenol A [PMID 31601247]; cisplatin [PMID 27392435, 27594783]; copper(II) sulfate [PMID 19549813]; fulvestrant [PMID 31601247]; nickel atom [PMID 24768652, 25583101]; niclosamide [PMID 28284560]; sulforaphane [PMID 26833863]; testosterone [PMID 33359661]; valproic acid [PMID 29154799]; versicolorin A [PMID 32106047].